A glycan

[Properties]
  Mass: 1595.5
  Composition: (GlcNAc)4 (LFuc)1 (Man)3 (Xyl)1

The glycan described above: (GlcNAc)4 (LFuc)1 (Man)3 (Xyl)1
KEGG glycan G05139

[Cross-references]
  CCSD
  GlyTouCan: G86487TG
  JCGGDB: JCGG-STR011450
